Regulon: SoxR regulon
Organism: Burkholderia glumae BGR1
Source: RegPrecise 3
Regulator type: Transcription factor
Regulation mode: activator (repressor)
Size: 2 genes in 2 operons
Method: comparative genomics reconstruction; positions are relative to the first gene's start codon
Biological process: Superoxide stress response
Effector: Paraquat
Regulator family: MerR
Regulator locus tag: bglu_1g22620
Regulog: SoxR - Burkholderia

Regulated operons:
- soxR. Site: GGTTCAAGTAAACTTGAGGT at -43 (score 6.1). Genes: soxR (bglu_1g22620): Redox-sensitive transcriptional activator, MerR family.
- bglu_1g22630. Site: ACCTCAAGTTTACTTGAACC at -61 (score 6.1). Genes: bglu_1g22630: hypothetical protein.
